A KEGG ortholog group

[Diseases]
  Neurodevelopmental disorder with dysmorphic facies (H02535)

[Functional classification]
  KEGG Orthology (KO) > Brite Hierarchies > Protein families: genetic information processing > Messenger RNA biogenesis
  Messenger RNA biogenesis > Eukaryotic type > mRNA surveillance and transport factors > Surveillance factors > Other surveillance factors

Name of this ortholog: protein SMG8
KEGG ortholog K18734
Symbol: SMG8

[Genes in model organisms]
  Homo sapiens (human): SMG8
  Mus musculus (house mouse): Smg8
  Drosophila melanogaster (fruit fly): CG6729
  Caenorhabditis elegans (nematode): smg-8
  Rattus norvegicus (rat): Smg8
  Danio rerio (zebrafish): smg8
  Oryza sativa japonica (Japanese rice): 4331200

[References]
  Yamashita A et al. SMG-8 and SMG-9, two novel subunits of the SMG-1 complex, regulate remodeling of the mRNA surveillance complex during nonsense-mediated mRNA decay. Genes Dev 23:1091-105 (2009) PMID:19417104
